Relations of Homo sapiens MAP3K5 in PhosphoSitePlus, through Pathway Commons

MAP3K5 controls phosphorylation of CDKN1A [PMID 17325029, 19822666, 23737759, 28368408]; DAXX [PMID 19789334, 19789335]; MAP2K3 [PMID 8533096, 8622669, 8663074, 8974401, 9003778, 9162092 and 38 more]; MAP2K4 [PMID 7855889, 7997270, 8974401, 9003778, 9162092, 10727406 and 21 more]; MAP2K6 [PMID 8533096, 8622669, 8663074, 8974401, 9362518, 9564042 and 41 more]; MAPK14 [PMID 7839144, 8622669, 10201954, 10644746, 10712263, 10747897 and 349 more]; MAPK8 [PMID 7839144, 8137421, 9312068, 10521505, 10867021, 11062067 and 208 more]; MAPRE1 [PMID 27251275, 27721984, 28039481, 29228685]; PDPK1 [PMID 19920149, 22544756]; SIAH1 [PMID 25391652]; STRAP [PMID 19880523, 21406692, 29783958]; ZNF622 [PMID 21771788].
MAP3K5 has its phosphorylation controlled by AKT1 [PMID 11154276, 12697749, 14500571, 15242986, 15558056, 15782121 and 10 more]; AKT2 [PMID 11154276, 12697749, 14500571, 15242986, 15558056, 15782121 and 10 more]; JAK1 [PMID 19287004]; JAK2 [PMID 19287004]; LRRK2 [PMID 15755722, 15782121, 17671211, 17937911, 19004820, 19287004 and 11 more]; PDPK1 [PMID 10411906, 14688258, 15094778, 15755722, 16648474, 17671211 and 9 more]; PIM1 [PMID 11154276, 12697749, 14500571, 15242986, 15558056, 15782121 and 10 more]; PRKD1 [PMID 15755722, 15782121, 17671211, 17937911, 19004820, 19287004 and 11 more]; RPS6KA3 [PMID 11154276, 12697749, 14500571, 15242986, 15558056, 15782121 and 10 more].